MNXR167691: reaction in the MetaNetX namespace

Reaction: reduced [NADPH--hemoprotein reductase] + tetracosanoate + O2 = oxidized [NADPH--hemoprotein reductase] + 24-hydroxytetracosanoate + H2O
Not balanced or not checked.
Compounds:
- reduced [NADPH--hemoprotein reductase] (MNXM1090405; rheaG:11964)
- tetracosanoate (MNXM3297; chebi:31014), C24H47O2, charge -1, SMILES CCCCCCCCCCCCCCCCCCCCCCCC(=O)[O-]
- O2 (MNXM735438; chebi:15379), O2, charge 0, SMILES O=O
- oxidized [NADPH--hemoprotein reductase] (MNXM1090406; rheaG:11965)
- 24-hydroxytetracosanoate (MNXM29118; chebi:76610), C24H47O3, charge -1, SMILES O=C([O-])CCCCCCCCCCCCCCCCCCCCCCCO
- H2O (WATER; mnx:WATER), H2O, charge 0, SMILES [H]O[H]

The same reaction in each source database:
- Rhea 39719: tetracosanoate + reduced [NADPH--hemoprotein reductase] + O2 = 24-hydroxytetracosanoate + oxidized [NADPH--hemoprotein reductase] + H2O + H(+)
